UBP3 (SGD:S000000953)
Organism: Saccharomyces cerevisiae S288C
Type: Gene Ontology causal activity model

Annotated activities:
- UBP3 has cysteine-type deubiquitinase activity; input IRA2 [mutant phenotype: PMID 23476013]
- UBP3 has cysteine-type deubiquitinase activity [direct assay: PMID 1429680]
- UBP3 has mRNA binding [high throughput direct assay: PMID 23222640]
- UBP3 acts in protein retention in Golgi apparatus (input MNN4) [genetic interaction, mutant phenotype: PMID 32673164]
- UBP3 acts in regulation of response to osmotic stress [mutant phenotype: PMID 21743437]
- UBP3 acts in protein retention in Golgi apparatus (input OCH1) [mutant phenotype: PMID 32673164]
- UBP3 acts in protein deubiquitination [direct assay: PMID 18498751]
- UBP3 acts in ribophagy [mutant phenotype: PMID 18391941]
- UBP3 acts in protein deubiquitination (input STE7) [mutant phenotype: PMID 23645675]
- UBP3 acts in protein retention in Golgi apparatus (input KTR3) [genetic interaction, mutant phenotype: PMID 32673164]
- UBP3 acts in regulation of ER to Golgi vesicle-mediated transport [mutant phenotype: PMID 12778054]
- UBP3 acts in protein retention in Golgi apparatus (input MNN11) [mutant phenotype: PMID 32673164]
- UBP3 acts in protein deubiquitination (input IRA2) [mutant phenotype: PMID 23476013]
Other statements:
- UBP3 (located in cytoplasm) [direct assay: PMID 23222640]
- UBP3 (located in cytosol) [high throughput direct assay: PMID 26928762]
- UBP3 (part of Ubp3-Bre5 deubiquitination complex) [physical interaction: PMID 12778054]